Text mining of the figure suggests these Homo sapiens genes: UBE3A, RERE, RORA, NLGN1, FOXN1

Caption: Possible interactions between ASD causal genes and RA signaling. UBE3A affects ALDH1A expression and thereby affects retinoic acid signaling pathway. RORA is associated with ASD which influences NLGN1. The RA signaling coregulator RERE is also associated with ASD
Paper: Impaired neurodevelopmental pathways in autism spectrum disorder: a review of signaling mechanisms and crosstalk. Santosh Kumar, et al. J Neurodev Disord. 2019;11:10. PMC6571119, F3
Pathway figure: Possible interactions between ASD causal genes and RA signaling
